Pathway figure: Iterative Upgrading of Small Molecular Tyrosine Kinase Inhibitors for EGFR Mutation in NSCLC: Necessity and Perspective
Paper: Iterative Upgrading of Small Molecular Tyrosine Kinase Inhibitors for EGFR Mutation in NSCLC: Necessity and Perspective. Jing Zhu, et al. Pharmaceutics. 2021 Sep;13(9):1500. PMC8468657, F3
Candidate Homo sapiens genes, from OCR of the figure and alias matching: EGFR, MTOR, EGF, PTEN

Caption: The acquired resistance mechanisms to third-generation EGFR-TKIs can be classified as EGFR-dependent resistance and EGFR-independent resistance. The EGFR-dependent mechanism: EGFR re mutation, T790M deletion and EGFR amplification; The EGFR-independent mechanism: amplification of MET and HER2, mutation of RAS and BRAF, histological transformation, EMT, oncogene fusion, activation of the PI3K/Akt/mTOR pathway, PTEN deletion, abnormity of the FGFR signaling pathway, and the induction of angiogenesis. (MET: mitogen activation kinase; EMT: epithelial mesenchymal transition; PTEN: phosphatase and tensin homology; FGFR: fibroblast growth factor receptor; ERK: extracellular regulated protein kinases). Reprinted with permission from ref. []. Copyright 2018 Elsevier Science.
